ModelSEED biochemistry: compounds

Zeranol (cpd10449): formula C18H26O5, charge 0, mass 322.0; SMILES C[C@H]1CCC[C@H](O)CCCCCc2cc(O)cc(O)c2C(=O)O1; InChIKey DWTTZBARDOXEAM-GXTWGEPZSA-N; synonyms alpha-Zearalanol; alpha-zearalanol; ralabol; KEGG C14752; MetaCyc CPD-24340
Taleranol (cpd10450): formula C18H26O5, charge 0, mass 322.0; SMILES C[C@H]1CCC[C@@H](O)CCCCCc2cc(O)cc(O)c2C(=O)O1; InChIKey DWTTZBARDOXEAM-JSGCOSHPSA-N; synonyms beta-Zearalanol; beta-zearalanol; KEGG C14753; MetaCyc CPD-24341
Zearalanone (cpd10451): formula C18H24O5, charge 0, mass 320.0; SMILES C[C@H]1CCCC(=O)CCCCCc2cc(O)cc(O)c2C(=O)O1; InChIKey APJDQUGPCJRQRJ-LBPRGKRZSA-N; synonyms (S)-Zearalanone; KEGG C14754
2-Chloro-4-biphenylol (cpd10452): formula C12H9ClO, charge 0, mass 204.0; SMILES Oc1ccc(-c2ccccc2)c(Cl)c1; InChIKey MXORDJXBRHNWBE-UHFFFAOYSA-N; synonyms 2-Chloro-4-hydroxybiphenyl; KEGG C14755
2,2',3,6,6'-Pentachloro-4-biphenylol (cpd10453): formula C12H5Cl5O, charge 0, mass 340.0; SMILES Oc1cc(Cl)c(-c2c(Cl)cccc2Cl)c(Cl)c1Cl; InChIKey WSDQWYJHILVUQZ-UHFFFAOYSA-N; KEGG C14756
Moxestrol (cpd10454): formula C21H26O3, charge 0, mass 326.0; SMILES C#C[C@]1(O)CC[C@H]2[C@@H]3CCc4cc(O)ccc4[C@H]3[C@@H](OC)C[C@@]21C; InChIKey MTMZZIPTQITGCY-OLGWUGKESA-N; synonyms 11beta-Methoxy-17alpha-ethinylestradiol; 17alpha-Ethinyl-11beta-methoxy-1,3,5(10)-estratrien-3,17-diol; KEGG C14757
ICI 164384 (cpd10455): formula C34H55NO3, charge 0, mass 525.0; SMILES CCCCN(C)C(=O)CCCCCCCCCC[C@@H]1Cc2cc(O)ccc2[C@H]2CC[C@]3(C)[C@@H](O)CC[C@H]3[C@H]12; InChIKey BVVFOLSZMQVDKV-KXQIQQEYSA-N; synonyms N-n-Butyl-N-methyl-11-[3,17beta-dihydroxyestra-1,3,5(10)-trien- 7alpha-yl]undecanamide; N-n-Butyl-N-methyl-11-[3,17beta-dihydroxyestra-1,3,5(10)-trien-7alpha-yl]undecanamide; KEGG C14758
4,4'-Oxydianiline (cpd10456): formula C12H12N2O, charge 0, mass 200.0; SMILES Nc1ccc(Oc2ccc(N)cc2)cc1; InChIKey HLBLWEWZXPIGSM-UHFFFAOYSA-N; synonyms 4,4'-Diaminodiphenyl ether; 4,4'-Oxybisbenzenamine; 4-Aminophenyl ether; KEGG C14759
Amaranth (cpd10457): formula C20H11N2Na3O10S3, charge 0, mass 535.0; SMILES O=S(=O)([O-])c1ccc2c(/N=N/c3ccc(S(=O)(=O)[O-])c4ccccc34)c(O)c(S(=O)(=O)[O-])cc2c1.[Na+].[Na+].[Na+]; InChIKey WLDHEUZGFKACJH-ZRUFZDNISA-K; synonyms Food red No.2; KEGG C14760
trans,trans-1,4-Diphenyl-1,3-butadiene (cpd10458): formula C16H14, charge 0, mass 206.0; SMILES C(/C=C/c1ccccc1)=C\c1ccccc1; InChIKey JFLKFZNIIQFQBS-FNCQTZNRSA-N; KEGG C14761
(E)-4-Stilbenol (cpd10460): formula C14H12O, charge 0, mass 196.0; SMILES Oc1ccc(/C=C/c2ccccc2)cc1; InChIKey QVLMUEOXQBUPAH-VOTSOKGWSA-N; synonyms trans-4-Hydroxystilbene; KEGG C14763
2-Thiophenesulfonamide (cpd10461): formula C4H5NO2S2, charge 0, mass 163.0; SMILES NS(=O)(=O)c1cccs1; InChIKey KTFDYVNEGTXQCV-UHFFFAOYSA-N; KEGG C14764
9-KODE (cpd10463): formula C18H29O3, charge -1, mass 293.0; SMILES CCCCC/C=C\C=C\C(=O)CCCCCCCC(=O)[O-]; InChIKey LUZSWWYKKLTDHU-ZJHFMPGASA-M; synonyms (10E,12Z)-9-Oxooctadeca-10,12-dienoic acid; (10E,12Z)-9-oxooctadeca-10,12-dienoate; (10E,12Z)-9-oxooctadecadienoate; 9-OxoODE; 9-keto-ODE; 9-ketoODE; 9-oxo-(10E,12Z)-octadecadienoate; 9-oxo-ODE; KEGG C14766; MetaCyc CPD-24646; reaction: 9(S)-HODE + Acceptor <=> 9-KODE + Donor-H2 (rxn58988)
5,6-DHET (cpd10469): formula C20H33O4, charge -1, mass 337.0; SMILES CCCCC/C=C\C/C=C\C/C=C\CC(O)C(O)CCCC(=O)[O-]; InChIKey GFNYAPAJUNPMGH-QNEBEIHSSA-M; synonyms (+/-)5,6-DHET; (+/-)5,6-DiHET; (+/-)5,6-DiHETrE; (8Z,11Z,14Z)-5,6-Dihydroxyeicosa-8,11,14-trienoate; (8Z,11Z,14Z)-5,6-Dihydroxyeicosa-8,11,14-trienoic acid; (8Z,11Z,14Z)-5,6-Dihydroxyicosa-8,11,14-trienoate; (8Z,11Z,14Z)-5,6-Dihydroxyicosa-8,11,14-trienoic acid; (8Z,11Z,14Z)-5,6-dihydroxyicosa-8,11,14-trienoate; KEGG C14772; MetaCyc 5-6-DiHETrE; reaction: H2O + 5,6-EET <=> 5,6-DHET (rxn04914)
8,9-DHET (cpd10470): formula C20H33O4, charge -1, mass 337.0; SMILES CCCCC/C=C\C/C=C\CC(O)C(O)C/C=C\CCCC(=O)[O-]; InChIKey DCJBINATHQHPKO-TYAUOURKSA-M; synonyms ((5Z,11Z,14Z)-8,9-dihydroxyicosatrienoate; (+/-)8,9-DHET; (+/-)8,9-DiHET; (+/-)8,9-DiHETrE; (5Z,11Z,14Z)-8,9-Dihydroxyeicosa-5,11,14-trienoic acid; (5Z,11Z,14Z)-8,9-Dihydroxyicosa-5,11,14-trienoic acid; (5Z,11Z,14Z)-8,9-dihydroxyeicosa-5,11,14-trienoate; (5Z,11Z,14Z)-8,9-dihydroxyeicosatrienoate; KEGG C14773; MetaCyc 8-9-DiHETrE; ChEBI 84032; reaction: H2O + 8,9-EET <=> 8,9-DHET (rxn04913)
11,12-DHET (cpd10471): formula C20H33O4, charge -1, mass 337.0; SMILES CCCCC/C=C\CC(O)C(O)C/C=C\C/C=C\CCCC(=O)[O-]; InChIKey LRPPQRCHCPFBPE-KROJNAHFSA-M; synonyms (+/-)11,12-DHET; (+/-)11,12-DiHET; (+/-)11,12-DiHETrE; (5Z,8Z,14Z)-11,12-Dihydroxyeicosa-5,8,14-trienoic acid; (5Z,8Z,14Z)-11,12-Dihydroxyicosa-5,8,14-trienoic acid; (5Z,8Z,14Z)-11,12-dihydroxyeicosa-5,8,14-trienoate; (5Z,8Z,14Z)-11,12-dihydroxyeicosatrienoate; (5Z,8Z,14Z)-11,12-dihydroxyicosa-5,8,14-trienoate; KEGG C14774; MetaCyc 11-12-DiHETrE; ChEBI 84031; reaction: H2O + 11,12-EET <=> 11,12-DHET (rxn04912)
14,15-DHET (cpd10472): formula C20H33O4, charge -1, mass 337.0; SMILES CCCCCC(O)C(O)C/C=C\C/C=C\C/C=C\CCCC(=O)[O-]; InChIKey SYAWGTIVOGUZMM-ILYOTBPNSA-M; synonyms (+/-)14,15-DHET; (+/-)14,15-DiHET; (+/-)14,15-DiHETrE; (5Z,8Z,11Z)-14,15-Dihydroxyeicosa-5,8,11-trienoic acid; (5Z,8Z,11Z)-14,15-Dihydroxyicosa-5,8,11-trienoic acid; (5Z,8Z,11Z)-14,15-dihydroxy-5,8,11-icosatrienoate; (5Z,8Z,11Z)-14,15-dihydroxyeicosa-5,8,11-trienoate; (5Z,8Z,11Z)-14,15-dihydroxyicosa-5,8,11-trienoate; KEGG C14775; MetaCyc 14-15-DiHETrE; ChEBI 84029; reaction: H2O + 14,15-EET <=> 14,15-DHET (rxn04911)
8(S)-HETE (cpd10473): formula C20H31O3, charge -1, mass 319.0; SMILES CCCCC/C=C\C/C=C\C=C\[C@@H](O)C/C=C\CCCC(=O)[O-]; InChIKey NLUNAYAEIJYXRB-VYOQERLCSA-M; synonyms (5Z,8S,9E,11Z,14Z)-16-hydroxyeicosa-5,9,11,14-tetraenoate; (5Z,8S,9E,11Z,14Z)-8-hydroxyicosa-5,9,11,14-tetraenoate; (5Z,9E,11Z,14Z)-(8S)-8-Hydroxyeicosa-5,9,11,14-tetraenoic acid; (5Z,9E,11Z,14Z)-(8S)-8-Hydroxyicosa-5,9,11,14-tetraenoic acid; 8(S)-hydroxy-(5Z,9E,11Z,14Z)-eicosatetraenoate; KEGG C14776; MetaCyc CPD-24587; reaction: H2O + 8(S)-HETE => 2 GSH + 8(S)-HPETE (rxn60568)
9(S)-HETE (cpd10476): formula C20H31O3, charge -1, mass 319.0; SMILES CCCCC/C=C\C/C=C\C[C@H](O)/C=C/C=C\CCCC(=O)[O-]; InChIKey KATOYYZUTNAWSA-VBLHFSPLSA-M; synonyms (5Z,7E,11Z,14Z)-(9S)-9-Hydroxyeicosa-5,7,11,14-tetraenoic acid; (5Z,7E,11Z,14Z)-(9S)-9-Hydroxyicosa-5,7,11,14-tetraenoic acid; (5Z,7E,11Z,14Z)-(9S)-9-hydroxyeicosa-5,7,11,14-tetraenoate; (5Z,7E,11Z,14Z)-(9S)-9-hydroxyicosa-5,7,11,14-tetraenoate; (5Z,7E,9S,11Z,14Z)-9-hydroxyicosa-5,7,11,14-tetraenoate; 9(S)-hydroxyeicosatetraenoate; KEGG C14779; MetaCyc CPD-24588
11,12,15-THETA (cpd10479): formula C20H33O5, charge -1, mass 353.0; SMILES CCCCC[C@H](O)/C=C/C(O)C(O)C/C=C\C/C=C\CCCC(=O)[O-]; InChIKey PRMWQIVYOYCJQC-YZSNCDGGSA-M; synonyms (5Z,8Z,13E)-(15S)-11,12,15-Trihydroxyeicosa-5,8,12-trienoic acid; (5Z,8Z,13E)-(15S)-11,12,15-Trihydroxyicosa-5,8,12-trienoic acid; 11,12,15-Trihydroxyicosatrienoic acid; KEGG C14782; reaction: H2O + 15H-11,12-EETA <=> 11,12,15-THETA (rxn04850)
1,2-Naphthoquinone (cpd10480): formula C10H6O2, charge 0, mass 158.0; SMILES O=C1C=Cc2ccccc2C1=O; InChIKey KETQAJRQOHHATG-UHFFFAOYSA-N; synonyms 1,2-Naphthalenedione; KEGG C14783; MetaCyc CPD-4895; reaction: 2 H+ + 1,2-Naphthoquinone => 1,2-Naphthalenediol (rxn04824)
1-Naphthylamine (cpd10487): formula C10H9N, charge 0, mass 143.0; SMILES Nc1cccc2ccccc12; InChIKey RUFPHBVGCFYCNW-UHFFFAOYSA-N; synonyms 1-aminonaphthalene; 1-naftilamina; 1-naphthalamine; 1-naphthalenamine; 1-naphthylamin; alpha-aminonaphthalene; alpha-naphthylamine; naphthalen-1-amine; KEGG C14790; MetaCyc CPD-25822; reaction: 1-Naphthylamine => 1-Naphthylhydroxylamine (rxn04837)
2,3-Dinor-8-iso PGF2alpha (cpd10491): formula C18H29O5, charge -1, mass 325.0; SMILES CCCCC[C@H](O)/C=C/[C@@H]1[C@H](C/C=C\CC(=O)[O-])[C@@H](O)C[C@H]1O; InChIKey IDKLJIUIJUVJNR-JSEKUSAISA-M; synonyms 2,3-Dinor-8-iso prostaglandin F2alpha; KEGG C14794
2,3-Dinor-8-iso PGF1alpha (cpd10492): formula C18H31O5, charge -1, mass 327.0; SMILES CCCCC[C@H](O)/C=C/[C@@H]1[C@H](CCCCC(=O)[O-])[C@@H](O)C[C@H]1O; InChIKey XHHYJZGDOMKLEE-RLDLTEIJSA-M; synonyms 2,3-Dinor-8-iso prostaglandin F1alpha; KEGG C14795
(1R)-Hydroxy-(2R)-N-acetyl-L-cysteinyl-1,2-dihydronaphthalene (cpd10493): formula C15H16NO4S, charge -1, mass 306.0; SMILES CC(=O)N[C@@H](CS[C@@H]1C=Cc2ccccc2[C@H]1O)C(=O)[O-]; InChIKey UPBOCTGEVBXZNT-BFHYXJOUSA-M; KEGG C14796; reaction: (1R)-Hydroxy-(2R)-N-acetyl-L-cysteinyl-1,2-dihydronaphthalene => (1R)-Hydroxy-(2R)-glutathionyl-1,2-dihydronaphthalene (rxn04812)
(1R)-N-Acetyl-L-cysteinyl-(2R)-hydroxy-1,2-dihydronaphthalene (cpd10494): formula C15H16NO4S, charge -1, mass 306.0; SMILES CC(=O)N[C@@H](CS[C@@H]1c2ccccc2C=C[C@H]1O)C(=O)[O-]; InChIKey ZTYURBPPZDJPKW-BFHYXJOUSA-M; KEGG C14797; reaction: (1R)-N-Acetyl-L-cysteinyl-(2R)-hydroxy-1,2-dihydronaphthalene => (1R)-Glutathionyl-(2R)-hydroxy-1,2-dihydronaphthalene (rxn04813)
(1S)-Hydroxy-(2S)-N-acetyl-L-cysteinyl-1,2-dihydronaphthalene (cpd10495): formula C15H16NO4S, charge -1, mass 306.0; SMILES CC(=O)N[C@@H](CS[C@H]1C=Cc2ccccc2[C@@H]1O)C(=O)[O-]; InChIKey UPBOCTGEVBXZNT-IHRRRGAJSA-M; KEGG C14798; reaction: (1S)-Hydroxy-(2S)-N-acetyl-L-cysteinyl-1,2-dihydronaphthalene => (1S)-Hydroxy-(2S)-glutathionyl-1,2-dihydronaphthalene (rxn04815)
(1R,2R)-3-[(1,2-Dihydro-2-hydroxy-1-naphthalenyl)thio]-2- oxopropanoic acid (cpd10496): formula C13H11O4S, charge -1, mass 263.0; SMILES O=C([O-])C(=O)CS[C@@H]1c2ccccc2C=C[C@H]1O; InChIKey QXVZFNDFYUXZBW-ZYHUDNBSSA-M; synonyms (1R,2R)-3-[(1,2-Dihydro-2-hydroxy-1-naphthalenyl)thio]-2-oxopropanoic acid; KEGG C14799; reaction: (1R,2R)-3-[(1,2-Dihydro-2-hydroxy-1-naphthalenyl)thio]-2- oxopropanoic acid => (1R)-Glutathionyl-(2R)-hydroxy-1,2-dihydronaphthalene (rxn04814)
1,2-Dihydro-5-nitro-1,2-naphthalenediol (cpd10498): formula C10H9NO4, charge 0, mass 207.0; SMILES O=[N+]([O-])c1cccc2c1C=CC(O)C2O; InChIKey VNMNNCGXMBPWIX-UHFFFAOYSA-N; synonyms 1-Nitro-5,6-dihydroxy-dihydronaphthalene; KEGG C14801; reaction: H2O + 1-Nitronaphthalene-5,6-oxide <=> 1,2-Dihydro-5-nitro-1,2-naphthalenediol (rxn04834)
1-Nitro-7-hydroxy-8-glutathionyl-7,8-dihydronaphthalene (cpd10500): formula C20H23N4O9S, charge -1, mass 495.0; SMILES [NH3+][C@@H](CCC(=O)N[C@@H](CSC1c2c(cccc2[N+](=O)[O-])C=CC1O)C(=O)NCC(=O)[O-])C(=O)[O-]; InChIKey RQCSOWVLCHNLLC-WXFCVCCESA-M; KEGG C14803; reaction: GSH + 1-Nitronaphthalene-7,8-oxide <=> 1-Nitro-7-hydroxy-8-glutathionyl-7,8-dihydronaphthalene (rxn04830)
1-Nitro-7-glutathionyl-8-hydroxy-7,8-dihydronaphthalene (cpd10501): formula C20H23N4O9S, charge -1, mass 495.0; SMILES [NH3+][C@@H](CCC(=O)N[C@@H](CSC1C=Cc2cccc([N+](=O)[O-])c2C1O)C(=O)NCC(=O)[O-])C(=O)[O-]; InChIKey FCTXJUPCCZHZHU-WXFCVCCESA-M; KEGG C14804; reaction: GSH + 1-Nitronaphthalene-7,8-oxide <=> 1-Nitro-7-glutathionyl-8-hydroxy-7,8-dihydronaphthalene (rxn04831)
1-Nitro-5-hydroxy-6-glutathionyl-5,6-dihydronaphthalene (cpd10502): formula C20H23N4O9S, charge -1, mass 495.0; SMILES [NH3+][C@@H](CCC(=O)N[C@@H](CSC1C=Cc2c(cccc2[N+](=O)[O-])C1O)C(=O)NCC(=O)[O-])C(=O)[O-]; InChIKey SFJZEQDXMXSLGC-RJXQQRCHSA-M; KEGG C14805; reaction: GSH + 1-Nitronaphthalene-5,6-oxide <=> 1-Nitro-5-hydroxy-6-glutathionyl-5,6-dihydronaphthalene (rxn04832)
1-Nitro-5-glutathionyl-6-hydroxy-5,6-dihydronaphthalene (cpd10503): formula C20H23N4O9S, charge -1, mass 495.0; SMILES [NH3+][C@@H](CCC(=O)N[C@@H](CSC1c2cccc([N+](=O)[O-])c2C=CC1O)C(=O)NCC(=O)[O-])C(=O)[O-]; InChIKey ASZHPHJDCUIIBF-RJXQQRCHSA-M; KEGG C14806; reaction: GSH + 1-Nitronaphthalene-5,6-oxide <=> 1-Nitro-5-glutathionyl-6-hydroxy-5,6-dihydronaphthalene (rxn04833)
11,14,15-THETA (cpd10511): formula C20H33O5, charge -1, mass 353.0; SMILES CCCCCC(O)C(O)/C=C/C(O)C/C=C\C/C=C\CCCC(=O)[O-]; InChIKey YCFPVUKKIWMCJK-LTCHCNGXSA-M; synonyms (5Z,8Z,12E)-11,14,15-Trihydroxyeicosa-5,8,12-trienoic acid; (5Z,8Z,12E)-11,14,15-Trihydroxyicosa-5,8,12-trienoic acid; 11,14,15-Trihydroxyicosatrienoic acid; KEGG C14814; reaction: H2O + 11H-14,15-EETA <=> 11,14,15-THETA (rxn04851)